P1b-P1b:O2b+*-*+O2c:O1c+O1c+O2b-O1c+O1c+O2b
KEGG reaction class RC02795 (atom-type changes at the reaction centre, the different atoms and the matched atoms)

Substrate-product pairs
- ATP / RNA
- ADP / RNA
- UDP / RNA
- GDP / RNA
- DNA / dATP
- DNA / dGTP
- DNA / dCTP
- DNA / dTTP
- GTP / RNA
- RNA / CTP
- RNA / UTP
- RNA / CDP
- Phosphatidylcholine / CDP-diacylglycerol
- Adenylyl sulfate / P1,P4-Bis(5'-adenosyl)tetraphosphate
- CDP-diacylglycerol / 1-Phosphatidyl-D-myo-inositol
- CDP-diacylglycerol / Phosphatidylserine
- CDP-diacylglycerol / Phosphatidylglycerophosphate
- CDP-ethanolamine / L-Serine-phosphoethanolamine

Reactions
- dATP + DNA <=> Diphosphate + DNA (R00375)
- dGTP + DNA <=> Diphosphate + DNA (R00376)
- dCTP + DNA <=> Diphosphate + DNA (R00377)
- dTTP + DNA <=> Diphosphate + DNA (R00378)
- ATP + RNA <=> Diphosphate + RNA (R00435)
- RNA + Orthophosphate <=> RNA + ADP (R00437)
- RNA + Orthophosphate <=> RNA + UDP (R00438)
- RNA + Orthophosphate <=> RNA + GDP (R00439)
- RNA + Orthophosphate <=> RNA + CDP (R00440)
- GTP + RNA <=> Diphosphate + RNA (R00441)
- CTP + RNA <=> Diphosphate + RNA (R00442)
- UTP + RNA <=> Diphosphate + RNA (R00443)
- Adenylyl sulfate + ATP <=> Sulfate + P1,P4-Bis(5'-adenosyl)tetraphosphate (R01618)
- CDP-diacylglycerol + L-Serine <=> CMP + Phosphatidylserine (R01800)
- CDP-diacylglycerol + sn-Glycerol 3-phosphate <=> CMP + Phosphatidylglycerophosphate (R01801)
- CDP-diacylglycerol + myo-Inositol <=> CMP + 1-Phosphatidyl-D-myo-inositol (R01802)
- CDP-ethanolamine + L-Serine <=> CMP + L-Serine-phosphoethanolamine (R02563)
- CDP-diacylglycerol + Choline <=> CMP + Phosphatidylcholine (R05794)

Pathways
- Purine metabolism (rn00230)
- Glycerophospholipid metabolism (rn00564)
- Metabolic pathways (rn01100)
- Biosynthesis of secondary metabolites (rn01110)

Orthologs
- sulfate adenylyltransferase (ADP) / ATP adenylyltransferase [EC:2.7.7.5 2.7.7.53] (K00988)
- CDP-diacylglycerol---glycerol-3-phosphate 3-phosphatidyltransferase [EC:2.7.8.5] (K00995)
- CDP-diacylglycerol---serine O-phosphatidyltransferase [EC:2.7.8.8] (K00998)
- CDP-diacylglycerol--inositol 3-phosphatidyltransferase [EC:2.7.8.11] (K00999)
- phosphatidylcholine synthase [EC:2.7.8.24] (K01004)
- CDP-diacylglycerol---serine O-phosphatidyltransferase [EC:2.7.8.8] (K17103)
- ATP adenylyltransferase [EC:2.7.7.53] (K19710)
